cefminox
Danio rerio, Comparative Toxicogenomics Database, MeSH C046079

Cefminox results in decreased expression of mRNA:
- cnnm2a, has1 (PMID 29689360)

Cefminox results in increased expression of mRNA:
- slc12a3 (PMID 29689360)

Effects on cell and tissue processes:
- cefminox affects embryonic morphogenesis, in Embryo, Nonmammalian (PMID 29689360)
